MNXR116816: RXN-11265.c

Reaction: benzoyl-CoA + 2-phenylethanol = phenethyl benzoate + CoA
Mass and charge balanced.
Compounds:
- benzoyl-CoA (MNXM1363941; chebi:57369), C28H36N7O17P3S, charge -4, SMILES CC(C)(COP(=O)([O-])OP(=O)([O-])OC[C@H]1O[C@@H](N2C=NC3=C2N=CN=C3N)[C@H](O)[C@@H]1OP(=O)([O-])[O-])[C@@H](O)C(=O)NCCC(=O)NCCSC(=O)C1=CC=CC=C1
- 2-phenylethanol (MNXM2476; chebi:49000), C8H10O, charge 0, SMILES OCCC1=CC=CC=C1
- phenethyl benzoate (MNXM20421; chebi:156233), C15H14O2, charge 0, SMILES O=C(OCCC1=CC=CC=C1)C1=CC=CC=C1
- CoA (MNXM727276; chebi:57287), C21H32N7O16P3S, charge -4, SMILES CC(C)(COP(=O)([O-])OP(=O)([O-])OC[C@H]1O[C@@H](N2C=NC3=C2N=CN=C3N)[C@H](O)[C@@H]1OP(=O)([O-])[O-])[C@@H](O)C(=O)NCCC(=O)NCCS

The same reaction in each source database:
- MetaCyc RXN-11265: benzoyl-CoA + 2-phenylethanol = phenylethylbenzoate + coenzyme A
- Rhea 64840: 2-phenylethanol + benzoyl-CoA = phenethyl benzoate + CoA
- ModelSEED rxn21590 (RXN-11265.c): Benzoyl-CoA + 2-phenylethanol = CoA + 2-phenylethyl benzoate
